# BetI regulon

Organism: Shewanella sediminis HAW-EB3
Source: RegPrecise 3
Regulator type: Transcription factor
Regulation mode: repressor
Size: 6 genes in 2 operons
Method: comparative genomics reconstruction; positions are relative to the first gene's start codon

Regulated operons:
- betI-betB-betA-betT-Sbal_1327. Site: TTAATTGAACGTTCAATTAA at -73 (score 7.5). Genes: betI (Ssed_1121): glycine betaine biosynthesis transcriptional regulator, TetR family; betB (Ssed_1120): Betaine aldehyde dehydrogenase (EC 1.2.1.8); betA (Ssed_1119): Choline dehydrogenase (EC 1.1.99.1); betT (Ssed_1118): Predicted choline transporter BetT, BCCT family; Sbal_1327 (Ssed_1117): Conserved hypothetical protein 2001.
- betT2. Site: TTAATTGATCGTTCAATTAA at -360 (score 7). Genes: betT2 (Ssed_1773): Predicted choline transporter BetT-II, BCCT family.

Biological process: Osmotic stress response
Effector: Betaine
Regulator family: TetR
Regulator locus tag: Ssed_1121
Regulog: BetI - Shewanellaceae
